Pathway figure: GHR activation and signaling
Paper: Growth Hormone Receptor Regulation in Cancer and Chronic Diseases. Ger J. Strous, et al. Front Endocrinol (Lausanne). 2020;11:597573. PMC7708378, F4
Text mining of the figure suggests these Homo sapiens genes: LYN, JAK2, IRS1, HLA-G

Caption: GHR activation and signaling. The binding of the two asymmetric binding sites of one GH molecule to the GHR dimer causes its rotation and subsequent activation of downstream signaling pathways, and ultimately specific gene transcription. The activation of different signaling pathways accounts for the multitude of GH functions. JAK2 binds to box1, while the SRC family member (Lyn) binding is to the membrane proximal 150 residues (). Lyn activates PLCγ, which leads to an increase in the cytoplasmic calcium ion concentration. This process results in RAS activation and initiation of the ERK1/2 signaling pathway. In the scheme also molecules involved in signal termination (PTPs, SOCS and PIAS) are indicated. In the physiology and pathophysiology are further detailed.
